S-adenosyl-L-methionine:carnosine N-methyltransferase
KEGG reaction R02144

## Equation
S-Adenosyl-L-methionine + Carnosine <=> S-Adenosyl-L-homocysteine + beta-Alanyl-N(pi)-methyl-L-histidine

## Compounds
* S-Adenosyl-L-methionine (C00019, C15H22N6O5S)
* S-Adenosyl-L-homocysteine (C00021, C14H20N6O5S)
* Carnosine (C00386, C9H14N4O3)
* beta-Alanyl-N(pi)-methyl-L-histidine (C01262, C10H16N4O3)

## Substrate-product pairs
* S-Adenosyl-L-methionine / S-Adenosyl-L-homocysteine (RC00003)
* Carnosine / beta-Alanyl-N(pi)-methyl-L-histidine (RC00333)

## Pathways
* Histidine metabolism (map00340)
* Metabolic pathways (map01100)

## Enzymes
* carnosine N-methyltransferase (EC 2.1.1.22)

## Orthologs
* carnosine N-methyltransferase (CARNMT1, K19787): human CARNMT1; budding yeast YNL092W; Arabidopsis AT2G32160, AT2G32170
* carnosine N-methyltransferase (K22437)

## Cross-references
* RHEA: 14208
